Pathway figure: Perspectives on miRNAs Targeting DKK1 for Developing Hair Regeneration Therapy
Paper: Perspectives on miRNAs Targeting DKK1 for Developing Hair Regeneration Therapy. Dimitri Papukashvili, et al. Cells. 2021 Nov;10(11):2957. PMC8616136, F1
Text mining of the figure suggests these Homo sapiens genes: DKK1, WNT3A, WNT10B, LRP6, LRP5, GSK3B, CTNNB1, APC

Caption: The implication of key molecules in the Wnt/β-catenin signaling pathway in hair loss and growth. Wnt/β-catenin signaling pathway OFF (on the left side): DKK1 inhibits LRP5/6 and does not allow Wnt proteins to activate the signaling pathway. Destruction complex inhibits β-catenin and its translocation into the nucleus is prevented. Transcription of Wnt-targeted genes is hindered. Wnt/β-catenin signaling pathway ON (on the right side): Wnt binds to Fz and LRP5/6, which is followed by the phosphorylation of LRP5/6 intracellularly that leads to the DVL recruitment to Fz. β-catenin is then translocated into the nucleus and displaces Groucho. Transcription of Wnt-targeted genes takes place. Abbreviations: DKK1, dickkopf-related protein 1; Wnt, wingless and integrated-1; Fz, frizzled; LRP5/6, low-density lipoprotein receptor-related proteins 5/6; AXN, axin; GSK3-β, glycogen synthase kinase 3β; CK1, casein kinase 1; DVL, dishevelled; APC, adenomatous polyposis coli; TCF/LEF, T-cell factor/lymphoid enhancer factor.
